Testosterone
Cricetinae, Comparative Toxicogenomics Database, MeSH D013739

Effects on cell and tissue processes:
- Testosterone results in increased lipid biosynthetic process, in Ear, Sebaceous Glands (PMID 6847239)
